Compound: 5-Hydroxymethyluracil
KEGG compound C03088

Properties
Formula: C5H6N2O3
Exact mass: 142.0378
Mol weight: 142.11

Reactions
Thymine + 2-Oxoglutarate + Oxygen <=> 5-Hydroxymethyluracil + Succinate + CO2 (R01412, EC 1.14.11.6)
5-Hydroxymethyluracil + 2-Oxoglutarate + Oxygen <=> Uracil 5-carbaldehyde + Succinate + CO2 + H2O (R08610, EC 1.14.11.6)

Cross-references
CAS: 4433-40-3
PubChem: 5986
ChEBI: 16964
PDB-CCD: HMU[PDBj]
J-GLOBAL: J58.058I
